Estrogen receptor alpha inactivation
Key event 2126, AOP-Wiki

Level of organisation: Molecular
Downstream events: Increased adipocyte numbers; increased lipid accumulation; Increased adipocyte size; Decrease, Fatty acid beta-oxidation; Increase, Reactive oxygen species

Part of:
- ERa inactivation alters AT expansion and functions and leads to insulin resistance and metabolically unhealthy obesity (AOP 493, as molecular initiating event)
- ERa inactivation alters mitochondrial functions and insulin signalling in skeletal muscle and leads to insulin resistance and metabolic syndrome (AOP 497, as molecular initiating event)